Complex: MED15-WWTR1 complex
Species: Homo sapiens
Database: CORUM
Synonyms: ARC105-TAZ complex
Functions: DNA-templated transcription
Cell line: HEK293T cells
Purification: coimmunoprecipitation
Reference: PMID 18568018

Subunits (2):
- MED15 (mediator complex subunit 15): Mediator of RNA polymerase II transcription subunit 15
- WWTR1 (WW domain containing transcription regulator 1): WW domain-containing transcription regulator protein 1
